Reaction: 2 a reduced ferredoxin [iron-sulfur] cluster (MNXM169) + 2 H(+) (MNXM1) + O2 (MNXM735438) + 1-(9Z-octadecenoyl)-2-hexadecanoyl-3-beta-D-galactosyl-sn-glycerol (MNXM9557) = 2 an oxidized ferredoxin [iron-sulfur] cluster (MNXM178) + 1-(9Z,12Z-octadecadienoyl)-2-hexadecanoyl-3-beta-D-galactosyl-sn-glycerol (MNXM7974) + 2 H2O (WATER)
Mass and charge balanced.
Compounds:
- a reduced ferredoxin [iron-sulfur] cluster (MNXM169; metacycM:Reduced-ferredoxins), Fe2S2*8, charge 1, SMILES [*][*][Fe+2]1([*][*])[S-2][Fe+3]([*][*])([*][*])[S-2]1
- H(+) (MNXM1; mnx:PROTON), H, charge 1, SMILES [H+]
- O2 (MNXM735438; chebi:15379), O2, charge 0, SMILES O=O
- 1-(9Z-octadecenoyl)-2-hexadecanoyl-3-beta-D-galactosyl-sn-glycerol (MNXM9557; chebi:90507), C43H80O10, charge 0, SMILES CCCCCCCC/C=C\CCCCCCCC(=O)OC[C@H](CO[C@@H]1O[C@H](CO)[C@H](O)[C@H](O)[C@H]1O)OC(=O)CCCCCCCCCCCCCCC
- an oxidized ferredoxin [iron-sulfur] cluster (MNXM178; metacycM:Oxidized-ferredoxins), Fe2S2*8, charge 2, SMILES [*][*][Fe+3]1([*][*])[S-2][Fe+3]([*][*])([*][*])[S-2]1
- 1-(9Z,12Z-octadecadienoyl)-2-hexadecanoyl-3-beta-D-galactosyl-sn-glycerol (MNXM7974; slm:000500531), C43H78O10, charge 0, SMILES CCCCC/C=C\C/C=C\CCCCCCCC(=O)OC[C@H](CO[C@@H]1O[C@H](CO)[C@H](O)[C@H](O)[C@H]1O)OC(=O)CCCCCCCCCCCCCCC
- H2O (WATER; mnx:WATER), H2O, charge 0, SMILES [H]O[H]

The same reaction in each source database:
- MetaCyc: 1-18:1-2-16:0-monogalactosyldiacylglycerol + dioxygen + 2 a reduced ferredoxin [iron-sulfur] cluster + 2 H+ => 1-18:2-2-16:0-monogalactosyldiacylglycerol + 2 H2O + 2 an oxidized ferredoxin [iron-sulfur] cluster

Names: acyl-lipid (n+3)-(Z)-desaturase (ferredoxin)
EC numbers: 1.14.19.23 (acyl-lipid (n+3)-(Z)-desaturase (ferredoxin))
Source identifiers: MetaCyc RXN-8294
MetaNetX MNXR122231
